A KEGG ortholog group

[Reactions catalysed]
* Acetyl-CoA + 5,6,7,8-Tetrahydromethanopterin <=> CoA + 5-Methyl-5,6,7,8-tetrahydromethanopterin + CO (R09096)
* Acetyl-CoA + Tetrahydrosarcinapterin <=> CoA + 5-Methyl-H4SPT + CO (R10219)
* Tetrahydrofolate + Acetyl-CoA <=> 5-Methyltetrahydrofolate + CoA + CO (R10243)

[Pathways]
* Methane metabolism (map00680)
* Carbon fixation pathways in prokaryotes (map00720)
* Metabolic pathways (map01100)
* Microbial metabolism in diverse environments (map01120)
* Carbon metabolism (map01200)

[Modules]
* Methanogenesis, acetate => methane (M00357)
* Reductive acetyl-CoA pathway (Wood-Ljungdahl pathway) (M00377)
* Acetyl-CoA pathway, CO2 => acetyl-CoA (M00422)

[Functional classification]
* Enzymes > 2. Transferases > 2.1  Transferring one-carbon groups > 2.1.1  Methyltransferases > 2.1.1.245  5-methyltetrahydrosarcinapterin---corrinoid/iron-sulfur protein Co-methyltransferase

The ortholog described above: acetyl-CoA decarbonylase/synthase, CODH/ACS complex subunit delta
KEGG ortholog K00194
Symbol: cdhD, acsD
EC: 2.1.1.245

[Cross-references]
* COG: COG2069

[References]
* Maupin-Furlow JA and Ferry JG. Analysis of the CO dehydrogenase/acetyl-coenzyme A synthase operon of Methanosarcina thermophila. J Bacteriol 178:6849-56 (1996) PMID:8955306
